st8sia1 (ZFIN:ZDB-GENE-051005-1)
GO-CAM causal activity model. Organism: Danio rerio.

Annotated activities:
- st8sia1 has alpha-N-acetylneuraminate alpha-2,8-sialyltransferase activity [sequence similarity: PMID 15843597]